# Meclizine H1 Antihistamine Smooth Muscle Relaxation Action Pathway (SMP0174895, PW176581)

Organism: Homo sapiens
Category: Metabolite Pathway / Drug Action

## Summary
Meclizine is an H1 antihistamine used to treat insomnia and allergy symptoms such as hay fever and hives. It is also used with pyridoxine in the treatment of nausea and vomiting in pregnancy. H1-antihistamines interfere with the agonist action of histamine at the H1 receptor and are administered to attenuate inflammatory process in order to treat conditions such as allergic rhinitis, allergic conjunctivitis, and urticaria. H1-antihistamines act on H1 receptors in T-cells to inhibit the immune response, in blood vessels to constrict dilated blood vessels, and in smooth muscles of lungs and intestines to relax those muscles. Allergies causes blood vessel dilation which causes swelling (edema) and fluid leakage. Meclizine also inhibits the H1 histamine receptor on bronchiole smooth muscle myocytes. This normally activates the Gq signalling cascade which activates phospholipase C which catalyzes the production of Inositol 1,4,5-trisphosphate (IP3) and Diacylglycerol (DAG). Because of the inhibition, IP3 doesn't activate the release of calcium from the sarcoplasmic reticulum, and DAG doesn't activate the release of calcium into the cytosol of the endothelial cell. This causes a low concentration of calcium in the cytosol, and it, therefore, cannot bind to calmodulin.Calcium bound calmodulin is required for the activation of myosin light chain kinase. This prevents the phosphorylation of myosin light chain 3, causing an accumulation of myosin light chain 3. This causes muscle relaxation, opening up the bronchioles in the lungs, making breathing easier.

## Proteins
Protein kinase C alpha type (PRKCA, P17252); Myosin light chain kinase, smooth muscle (MYLK, Q15746); Histamine H1 receptor (HRH1, P35367); Voltage-dependent P/Q-type calcium channel subunit alpha-1A (CACNA1A, O00555); Voltage-dependent L-type calcium channel subunit beta-1 (CACNB1, Q02641); Voltage-dependent calcium channel subunit alpha-2/delta-2 (CACNA2D2, Q9NY47); Inositol 1,4,5-trisphosphate receptor type 1 (ITPR1, Q14643); Myosin light chain 3 (MYL3, P08590); Calmodulin-1 (CALM1, P0DP23); Phospholipase; Calmodulin; Kinase

## Genes in the diagram
GNAQ, PLCB1, PPP1CB

## Compounds and other labels in the diagram
Calcium; diacylglycerol; Histamine; Inhibition; Inositol 1,4,5-trisphosphate; Magnesium; Manganese; Meclizine; Phosphatidylinositol 4,5-bisphosphate; Protein

## References
PMID 29126136, PMID 17139284, PMID 17016423, PMID 6387510, PMID 6385987, PMID 7925473, PMID 12508121, PMID 3417683, PMID 3357795, PMID 2789520, PMID 11118617, PMID 10760467, PMID 9628581, PMID 10198165, PMID 8575746, PMID 9160829